Organism: Homo sapiens
Source: DisGeNet, disease

Members (6):
1. CITED2, EPO, GATA4, NKX2-5, PCSK5, YES1

Category: Ventricular Septal Defects